Methanogenesis from CO(2) in Methanothermococcus thermolithotrophicus (Methanococcus thermolithotrophicus)

Class: One-carbon metabolism

Sub-pathway: 5,10-methylene-5,6,7,8-tetrahydromethanopterin from 5,10-methenyl-5,6,7,8-tetrahydromethanopterin (hydrogen route)
Step 1 of 1: 5,10-methenyltetrahydromethanopterin hydrogenase, gene hmd, UniProt Q50759, EC 1.12.98.2
  5,10-methenyl-5,6,7,8-tetrahydromethanopterin + H2 = 5,10-methylenetetrahydromethanopterin + H(+) [RHEA:20017] PMID:8599536
  Function: Catalyzes the reversible reduction of methenyl-H(4)MPT(+) to methylene-H(4)MPT.
